MNXR135400: Quinoline-4-carboxylate:acceptor 2-oxidoreductase (hydroxylating)

Reaction: AH2 + quinolin-2-ol = A + quinoline-4-carboxylate + H2O
Not balanced or not checked.
EC numbers: 1.3.99.19 (quinoline-4-carboxylate 2-oxidoreductase)

The same reaction in each source database:
- ModelSEED rxn06873 (Quinoline-4-carboxylate:acceptor 2-oxidoreductase (hydroxylating)): H2O + Cinchonic acid + A = 2(1H)-Quinolinone + AH2
